Curated chemical-gene interactions, Comparative Toxicogenomics Database
Organism: Homo sapiens

The compound results in increased secretion of protein:
- CCL22, CCL3, CCL4, CCL7, CXCL8, IL1B, IL6, MMP1, MMP7, TNF (PMID 24885771)

Effects on cell and tissue processes:
- the compound results in increased positive regulation of cytokine production involved in immune response, in Monocytes, Cell Line (PMID 24885771)
- the compound results in increased positive regulation of macrophage migration, in Monocytes, Cell Line (PMID 24885771)
- the compound results in increased positive regulation of matrix metallopeptidase secretion, in Monocytes, Cell Line (PMID 24885771)

Compound: manganese ferrite (MeSH C551151)
